Text mining of the figure suggests these Homo sapiens genes: GSC, ADO, VDAC1

Paper: PMC11900819
Pathway figure: Proposed organization and role of adenosine receptors in mitochondria
